One subsystem of Curated model of A. baumannii AYE (BioModels MODEL2406250007), a genome-scale metabolic model of Acinetobacter baumannii AYE: 11 reactions and 11 genes.

reaction | equation | compartment | EC | gene rule | PMID
Phosphopentomutase 2 (deoxyribose) | 2-Deoxy-D-ribose 1-phosphate <-> 2-Deoxy-D-ribose 5-phosphate | cytosol | 5.4.2.7 | - | -
Deoxyribose-phosphate aldolase | 2-Deoxy-D-ribose 5-phosphate -> Acetaldehyde + Glyceraldehyde 3-phosphate | cytosol | 4.1.2.4 | - | -
Transketolase | Alpha-D-Ribose 5-phosphate + D-Xylulose 5-phosphate <-> Glyceraldehyde 3-phosphate + Sedoheptulose 7-phosphate | cytosol | 2.2.1.1 | ABAYE_RS10795 or (ABAYE_RS14080 and ABAYE_RS14085) | -
Transketolase | D-Erythrose 4-phosphate + D-Xylulose 5-phosphate <-> D-Fructose 6-phosphate + Glyceraldehyde 3-phosphate | cytosol | 2.2.1.1 | ABAYE_RS10795 or (ABAYE_RS14080 and ABAYE_RS14085) | -
Transaldolase | Glyceraldehyde 3-phosphate + Sedoheptulose 7-phosphate <-> D-Erythrose 4-phosphate + D-Fructose 6-phosphate | cytosol | 2.2.1.2 | ABAYE_RS07915 | -
Phosphopentomutase | Alpha-D-Ribose 1-phosphate <-> Alpha-D-Ribose 5-phosphate | cytosol | 5.4.2.7, 5.4.2.2, 5.4.2.- | ABAYE_RS14575 or ABAYE_RS18855 | -
Ribose-5-phosphate isomerase | Alpha-D-Ribose 5-phosphate <-> D-Ribulose 5-phosphate | cytosol | 5.3.1.6 | ABAYE_RS08575 | -
Ribulose 5-phosphate 3-epimerase | D-Ribulose 5-phosphate <-> D-Xylulose 5-phosphate | cytosol | 5.1.3.1 | ABAYE_RS15510 | -
Gluconokinase | ATP + D-Gluconate -> 6-Phospho-D-gluconate + ADP + H+ | cytosol | 2.7.1.12 | ABAYE_RS16310 | -
6-phosphogluconate dehydratase | 6-Phospho-D-gluconate -> 2-Dehydro-3-deoxy-D-gluconate 6-phosphate + H2O | cytosol | 4.2.1.12 | ABAYE_RS16325 | -
2-dehydro-3-deoxy-phosphogluconate aldolase | 2-Dehydro-3-deoxy-D-gluconate 6-phosphate -> Glyceraldehyde 3-phosphate + Pyruvate | cytosol | 4.1.2.14, 4.1.2.55 | ABAYE_RS16320 | -

Genes: ABAYE_RS14575, ABAYE_RS18855, ABAYE_RS15510, ABAYE_RS08575, ABAYE_RS10795, ABAYE_RS14080, ABAYE_RS14085, ABAYE_RS07915, ABAYE_RS16320, ABAYE_RS16310, ABAYE_RS16325

Subsystem: Pentose phosphate pathway